P1,P5-bis(5'-adenosyl)pentaphosphate nucleotidohydrolase (ATP-forming)
KEGG reaction R09880

[Equation]
Bis(5'-adenosyl) pentaphosphate + H2O <=> ATP + ADP

[Compounds]
- H2O (C00001, H2O)
- ATP (C00002, C10H16N5O13P3)
- ADP (C00008, C10H15N5O10P2)
- Bis(5'-adenosyl) pentaphosphate (C04058, C20H29N10O22P5)

[Substrate-product pairs]
- ATP / Bis(5'-adenosyl) pentaphosphate (RC00002)
- ADP / Bis(5'-adenosyl) pentaphosphate (RC00002)

[Enzymes]
- diadenosine hexaphosphate hydrolase (ATP-forming) (EC 3.6.1.61)

[Cross-references]
- RHEA: 30530
